Organism: Chlamydia abortus (strain DSM 27085 / S26/3) (Chlamydophila abortus)

Sub-pathway: biotin from 7,8-diaminononanoate
Step 1 of 2: ATP-dependent dethiobiotin synthetase BioD, gene bioD (CAB687), UniProt Q5L5F7, EC 6.3.3.3
  (7R,8S)-7,8-diammoniononanoate + CO2 + ATP = (4R,5S)-dethiobiotin + ADP + phosphate + 3 H(+) [RHEA:15805]
  Cofactors: Mg(2+)
  Location: Cytoplasm
  Function: Catalyzes a mechanistically unusual reaction, the ATP-dependent insertion of CO2 between the N7 and N8 nitrogen atoms of 7,8-diaminopelargonic acid (DAPA, also called 7,8-diammoniononanoate) to form a ureido ring.
  Evidence for the pathway: by sequence model
Step 2 of 2: Biotin synthase, gene bioB (CAB685), UniProt Q5L5F9, EC 2.8.1.6
  (4R,5S)-dethiobiotin + (sulfur carrier)-SH + 2 reduced [2Fe-2S]-[ferredoxin] + 2 S-adenosyl-L-methionine = (sulfur carrier)-H + biotin + 2 5'-deoxyadenosine + 2 L-methionine + 2 oxidized [2Fe-2S]-[ferredoxin] [RHEA:22060]
  Cofactors: [4Fe-4S] cluster, [2Fe-2S] cluster
  Evidence for the pathway: by sequence model

Pathway: biotin biosynthesis (cofactor biosynthesis) in Chlamydia abortus (strain DSM 27085 / S26/3) (Chlamydophila abortus).
